Candidate Homo sapiens genes, from OCR of the figure and alias matching: IGF1, HIF1A, MTOR, IGF1R
Candidate Mus musculus genes, from OCR of the figure and alias matching: rs, Hif1a, Mtor, Igf1r, ras

Caption: Schematic diagram of the IGF-I/PI3K/Akt and IGF-I/MAPK/ERK signaling pathways in articular cartilage metabolism. IGF-1 contributes to the chondrogenic differentiation of mesenchymal stem cells (MSCs). IGF-1promotes proteoglycan synthesis in chondrocytes by activating the PI3K pathway and stimulates chondrocyte proliferation via the PI3K and MEK/ERK pathways
Paper: Insulin-like growth factor-1 in articular cartilage repair for osteoarthritis treatment. Caining Wen, et al. Arthritis Res Ther. 2021;23:277. PMC8556920, F1
Pathway figure: Insulin-like growth factor-1 in articular cartilage repair for osteoarthritis treatment
